Pathway figure: Cellular senescence
Paper: The Regulation of Cellular Functions by the p53 Protein: Cellular Senescence. Crystal A. Tonnessen-Murray, et al. Cold Spring Harb Perspect Med. 2017 Feb;7(2):a026112. PMC5287062, Figure 1
Possible Homo sapiens genes, matched automatically to the figure's text: PTEN, NF1, CDKN2A, ATM, MDM2

Caption: Mechanisms of cellular senescence. DNA damage is caused by multiple means, including oncogene activation, reactive oxygen species (ROS), cell division and replication, ultraviolet light (UV), and cancer therapies. These signals in turn can initiate p53 pathway signaling through increased ATM activity, causing Chk2-mediated phosphorylation of p53, which protects p53 from Mdm2-mediated degradation. Additionally, oncogene activation can induce ARF and p16 expression, which inhibit Mdm2 and cdk function, respectively. The resulting increased p21 and/or Rb activity can result in permanent cell-cycle arrest and senescence. Cellular senescence is marked by an enlarged, flattened morphology, increased lysosomal compartment, secretion of multiple cytokines and chemokines of the senescence-associated secretory phenotype (SASP), and sometimes formation of senescence-associated heterochromatin foci (SAHF).
